Pathway figure: Using Firegoose to investigate transcription response of H
Paper: The Firegoose: two-way integration of diverse data from different bioinformatics web resources with desktop applications. J Christopher Bare, et al. BMC Bioinformatics. 2007;8:456-456. PMC2211326, F5

Caption: Using Firegoose to investigate transcription response of H. salinarum to anoxic conditions. A list of genes with similar expression profiles is found by microarray analysis. (1) We broadcast these genes to KEGG to query for known biochemical pathways, for example, viewing the Arginine and proline metabolism pathway. (2) We broadcast the genes to EMBL STRING, a protein interaction database, where we can (3) navigate to functionally related genes. (4) In order to manipulate the network, we broadcast it to Cytoscape. (5) A local database provides additional information. (6) DAVID performs functional clustering. (7) For one cluster containing signal transduction genes, we use String's links to protein domains.
